Reaction: cis-3-oxohexadec-7-enoyl-coa (MNXM10994) + CoA (MNXM727276) = acetyl-CoA (MNXM1104266) + cis-tetradec-4-enoyl-coa (MNXM7190)
Not balanced or not checked.
Compounds:
- cis-3-oxohexadec-7-enoyl-coa (MNXM10994; seedM:cpd16624)
- CoA (MNXM727276; chebi:57287), C21H32N7O16P3S, charge -4, SMILES CC(C)(COP(=O)([O-])OP(=O)([O-])OC[C@H]1O[C@@H](N2C=NC3=C2N=CN=C3N)[C@H](O)[C@@H]1OP(=O)([O-])[O-])[C@@H](O)C(=O)NCCC(=O)NCCS
- acetyl-CoA (MNXM1104266; chebi:57288), C23H34N7O17P3S, charge -4, SMILES CC(=O)SCCNC(=O)CCNC(=O)[C@H](O)C(C)(C)COP(=O)([O-])OP(=O)([O-])OC[C@H]1O[C@@H](N2C=NC3=C2N=CN=C3N)[C@H](O)[C@@H]1OP(=O)([O-])[O-]
- cis-tetradec-4-enoyl-coa (MNXM7190; seedM:cpd16617)

The same reaction in each source database:
- ModelSEED: CoA + cis-3-oxohexadec-7-enoyl-coa = Acetyl-CoA + cis-tetradec-4-enoyl-coa

Names: 3oxoacyl-coa thiolase (c16:1(c7)); C16:1(C7)-3OXOCOA-THIOLASE-RXN

Source identifiers: ModelSEED rxn12274
MetaNetX MNXR136860
